MNXR97106: Diacylglycerol kinase (18:1(9Z)/18:1(9Z))

Reaction: 1,2-Diacyl-sn-glycerol (1,2-di-(9Z)-octadecenoyl, 18:1(9Z)/18:1(9Z)) + ATP = 1,2-di-(9Z)-octadecenoyl-sn-glycerol 3-phosphate + ADP
Not balanced or not checked.
Compounds:
- 1,2-Diacyl-sn-glycerol (1,2-di-(9Z)-octadecenoyl, 18:1(9Z)/18:1(9Z)) (MNXM145565; biggM:12dgr1819Z1819Z)
- ATP (MNXM3; chebi:30616), C10H12N5O13P3, charge -4, SMILES NC1=NC=NC2=C1N=CN2[C@@H]1O[C@H](COP(=O)([O-])OP(=O)([O-])OP(=O)([O-])[O-])[C@@H](O)[C@H]1O
- 1,2-di-(9Z)-octadecenoyl-sn-glycerol 3-phosphate (MNXM145676; biggM:pa1819Z1819Z)
- ADP (MNXM40333; chebi:456216), C10H12N5O10P2, charge -3, SMILES NC1=NC=NC2=C1N=CN2[C@@H]1O[C@H](COP(=O)([O-])OP(=O)([O-])[O-])[C@@H](O)[C@H]1O

The same reaction in each source database:
- BiGG DAGK1819Z1819Z (Diacylglycerol kinase (18:1(9Z)/18:1(9Z))): ADP C10H12N5O10P2 + H+ + 1,2-di-(9Z)-octadecenoyl-sn-glycerol 3-phosphate = ATP C10H12N5O13P3 + 1,2-Diacyl-sn-glycerol (1,2-di-(9Z)-octadecenoyl, 18:1(9Z)/18:1(9Z))
- BiGG DAGK1819Z1819Zh (Diacylglycerol kinase (18:1(9Z)/18:1(9Z)), chloroplast): ADP C10H12N5O10P2 + H+ + 1,2-di-(9Z)-octadecenoyl-sn-glycerol 3-phosphate = 1,2-Diacyl-sn-glycerol (1,2-di-(9Z)-octadecenoyl, 18:1(9Z)/18:1(9Z)) + ATP C10H12N5O13P3
- ModelSEED rxn34890 (diacylglycerol kinase (18:1(9Z)/18:1(9Z)); R_DAGK1819Z1819Z): ATP + 1,2-Diacyl-sn-glycerol (1,2-di-(9Z)-octadecenoyl, 18:1(9Z)/18:1(9Z)) = ADP + H+ + 1,2-di-(9Z)-octadecenoyl-sn-glycerol 3-phosphate
- ModelSEED rxn34891 (diacylglycerol kinase (18:1(9Z)/18:1(9Z)), chloroplast; R_DAGK1819Z1819Zh; diacylglycerol kinase (18:1(9Z)/18:1(9Z))): ATP + 1,2-Diacyl-sn-glycerol (1,2-di-(9Z)-octadecenoyl, 18:1(9Z)/18:1(9Z)) = ADP + H+ + 1,2-di-(9Z)-octadecenoyl-sn-glycerol 3-phosphate
